scopoletin 8-hydroxylase
EC 1.14.11.60
Class: Oxidoreductases > Acting on paired donors, with incorporation or reduction of molecular oxygen > With 2-oxoglutarate as one donor, and incorporation of one atom of oxygen into each donor
Systematic name: scopoletin,2-oxoglutarate:oxygen oxidoreductase (8-hydroxylating)
Also called: S8H (gene name)

## Reaction
* scopoletin + 2-oxoglutarate + O2 = fraxetin + succinate + CO2

## Reactions in KEGG
* Scopoletin + 2-Oxoglutarate + Oxygen <=> Fraxetin + Succinate + CO2 (R12222)

## Substrates
* scopoletin; 2-oxoglutarate; O2

## Products
* fraxetin; succinate; CO2

## Pathways
* Biosynthesis of various plant secondary metabolites (map00999)
* Biosynthesis of secondary metabolites (map01110)

## Comment
* Requires iron(II) and ascorbate. A protein involved in biosynthesis of iron(III)-chelating coumarins in higher plants.

## Orthologs
* scopoletin 8-hydroxylase (S8H, K23145): Arabidopsis AT3G12900

## History
* EC 1.14.11.60 created 2018

## References
* Siwinska J et al. Scopoletin 8-hydroxylase: a novel enzyme involved in coumarin biosynthesis and iron-deficiency responses in Arabidopsis. J Exp Bot 69:1735-1748 (2018) PMID:29361149
* Rajniak J et al. Biosynthesis of redox-active metabolites in response to iron deficiency in plants. Nat Chem Biol 14:442-450 (2018) PMID:29581584
